MNXR130010: reaction in the MetaNetX namespace

Reaction: HPr(Ser-P) + ADP = HPr + ATP
Not balanced or not checked.
Compounds:
- HPr(Ser-P) (MNXM164833; sabiorkM:24700)
- ADP (MNXM40333; chebi:456216), C10H12N5O10P2, charge -3, SMILES NC1=NC=NC2=C1N=CN2[C@@H]1O[C@H](COP(=O)([O-])OP(=O)([O-])[O-])[C@@H](O)[C@H]1O
- HPr (MNXM3033; seedM:cpd16155)
- ATP (MNXM3; chebi:30616), C10H12N5O13P3, charge -4, SMILES NC1=NC=NC2=C1N=CN2[C@@H]1O[C@H](COP(=O)([O-])OP(=O)([O-])OP(=O)([O-])[O-])[C@@H](O)[C@H]1O
EC numbers: 2.7.11

The same reaction in each source database:
- SABIO-RK 10754: ATP + Phosphocarrier protein HPr = ADP + HPr(Ser-P)
